2-Descarboxy-betanidin (cpd17854) in ModelSEED biochemistry

formula C17H16N2O6, charge 0; SMILES O=C([O-])C1=CC(=CC=[N+]2CCc3cc(O)c(O)cc32)C[C@@H](C(=O)[O-])[NH2+]1; InChIKey GHQCCRRSVBDNAW-LBPRGKRZSA-N

KEGG C17757; MetaCyc CPD-8854

Formed in:
- H+ + Betalamic acid + 5,6-Indolinediol <=> H2O + 2-Descarboxy-betanidin (rxn15813)
- H+ + Betalamic acid + 5,6-Indolinediol + Acceptor <=> H2O + 2-Descarboxy-betanidin + Donor-H2 (rxn41209)